Organism: Homo sapiens
Source: HPMR, functional category of intercellular communication
Parent category: receptor

Members (17):
- GPR176, GPR19, GPR83, HCRTR1, HCRTR2, NPFFR1, NPFFR2, NPY1R, NPY2R, NPY4R, NPY5R, NPY6R, PRLHR, PROKR1, PROKR2, QRFPR, TACR2

Category: neuropeptidey tachykinin orexin pancreatic peptide 7tm a